Curated chemical-gene interactions, Comparative Toxicogenomics Database
Organism: Rattus norvegicus

Effects on cell and tissue processes:
- the compound inhibits the reaction [[Aluminum co-treated with Ascorbic Acid co-treated with ferric chloride] results in increased membrane lipid catabolic process], in Synaptosomes (PMID 12755500)
- the compound inhibits the reaction [Nitric Oxide results in increased membrane lipid catabolic process], in Retina, Cells (PMID 10496149)
- Vitamin E promotes the reaction [the compound inhibits the reaction [Nitric Oxide results in increased membrane lipid catabolic process]], in Retina, Cells (PMID 10496149)

Compound: 6-methoxytryptoline (MeSH C002272)
